Organism: Homo sapiens
Source: CORUM
Cell line: HeLa cells
Purification: anti bait coimmunoprecipitation
Reference: PMID 15556996

Subunits (4):
- FEN1 (flap structure-specific endonuclease 1): Flap endonuclease 1
- HUS1 (HUS1 checkpoint clamp component): Checkpoint protein HUS1
- RAD1 (RAD1 checkpoint DNA exonuclease): Cell cycle checkpoint protein RAD1
- RAD9A (RAD9 checkpoint clamp component A): Cell cycle checkpoint control protein RAD9A

Complex: 9-1-1-FEN1 complex
The 9-1-1 complex is a damage-specific activator of FEN1 activity. (PMID:15556996)
Synonyms: FEN1-9-1-1 complex
Functions: DNA damage checkpoint signaling; nucleus; DNA repair; DNA catabolic process; DNA damage response; DNA damage sensor activity
